Text mining of the figure suggests these Homo sapiens genes: TGFBR3, EGFR, TAC3, SMAD3, SMAD4, CDH1, CDH13, ZEB1

Caption: Summary of signaling pathways and molecular events induced by Chlamydia to promote inclusion development and EMT induction, leading to complications. Chlamydial elementary body (EB) binding to RTKs, such as EGFR, initiates host cell invasion and stimulation of cellular signaling cascades that include the RAS/RAF/MEK/ERK and PI3K/AKT/mTOR pathways, leading to enhanced transcriptional and translational activities relating to cytoskeletal remodeling, initial inhibition of apoptosis (cell survival), and proliferation. Simultaneously, chlamydial EBs also bind the integrins on host cells via SH3-containing ligands, such as Ctad1, to activate the host cell signaling cascade involving the focal adhesion kinase (FAK) and MEK/ERK pathway. In addition, chlamydia-induced Tsp1 and activated integrins convert latent TGF-β in the ECM into active TGF-β that binds the TGF-βR to activate the canonical Smad signaling pathways, leading to enhanced transcriptional and translational activities relating to cytoskeletal remodeling, cell survival, motility, and proliferation. The cross-talk among the different signaling pathways due to the transactivation between the effectors in the signaling cascades results in synergy and a boost in the cellular response. Thus, for successful infectivity with adequate inclusion development leading to disease, chlamydia orchestrates these multiple host cell signaling pathways to provide a supportive cytoskeletal environment, adequate nutrients, and cellular differentiation that culminates in pathological EMT underlying the infection complications.
Paper: Epidermal Growth Factor Receptor and Transforming Growth Factor β Signaling Pathways Cooperate To Mediate Chlamydia Pathogenesis. Joseph U. Igietseme, et al. Infect Immun. 2020 Apr;88(4):e00819-19. PMC7093136, FIG 5
Pathway figure: Summary of signaling pathways and molecular events induced by Chlamydia to promote inclusion development and EMT induction, leading to complications
